Proposed model involves the overexpression of ZmPEPC, GmAspAT and NtGS in Brassica, aiming to utilize more CO2 and NH3 for primary and secondary metabolite biosynthesis and increased biomass production as identified by NMR
Optimization of carbon and nitrogen utilization for enhanced photosynthesis, biomass and yield by coexpression of phosphoenolpyruvate carboxylase, aspartate aminotransferase and glutamine synthetase in Brassica juncea
. Shiv Shanker Mamta, et al. Plant Biotechnol J. 2026 Mar;24(3). PMC12946523, F8

A proposed model involves the overexpression of ZmPEPC, GmAspAT and NtGS in Brassica, aiming to utilize more CO2 and NH3 for primary and secondary metabolite biosynthesis and increased biomass production as identified by NMR. Transgenic plants coexpressing ZmPEPC, GmAspAT and NtGS enhance CO2 and NH3 utilization, channelling them towards primary and secondary metabolites. Enhanced PEPC activity produces OAA, facilitating Asp synthesis using Glu as an ammonia source. Higher GS activity ensures a higher NH3 assimilation rate and Glu synthesis via the GS‐GOGAT pathway. The Krebs cycle connects carbon source utilization and NH3 assimilation through α‐ketoglutarate, central to C and N metabolism. PAG coexpression increases C utilization for carbohydrate (glucose, fructose, sucrose) and amino acid synthesis (alanine, aspartate, methionine, cysteine, glutamine, proline, arginine, glycine, serine). Increased CO2 utilization enhances glucose production and sucrose synthesis, metabolized by invertases and SuSy enzymes, releasing hexose phosphates for the oxidative pentose phosphate pathway, providing acetyl‐CoA for fatty acid production. Pyruvate kinase directs carbon partitioning towards protein and oil accumulation pathways. Higher aspartate levels indicate CO2 utilization towards aspartate family amino acids, methionine regulating important metabolites. Photorespiratory C may also be exported from the photorespiratory pathway in the form of the amino acid glycine and serine, or as CH2‐THF and o‐acetylserine. CH2‐THF supplies one‐carbon (C1) units to the C1 metabolism and synthesis of o‐acetylserine by SAT3 draws from the serine pool in the mitochondria for cystine synthesis which is the merging point of C, N and S metabolism. CO2 and NH3 utilization also channel into the shikimic acid pathway for aromatic amino acid and secondary metabolite biosynthesis. The overexpressed enzymes PEPC, AspAT and GS were represented by red arrows. The metabolites found to be higher in PAG‐coexpressing lines were represented by yellow and grey boxes with red arrows. 2PG, 2‐phosphoglycolate; 3PG, 3‐phosphoglycerate; ADPG, ADP‐glucose; Asp, aspartic acid; AspAT, aspartate aminotransferase; CH2‐THF, methyltetrahydrofolate; DAHP, 3‐deoxy‐D‐arabino‐heptulosonate‐7‐phosphate; FRK, fructokinase; GDC, glycine decarboxylase; Gln, glutamine; Glu, glutamate; GOGAT, glutamate‐oxoglutarate aminotransferase; GS, glutamine synthetase; HXK, hexokinase; Inv, invertases; OAA, oxaloacetic acid; OAS‐TL, o‐acetylserine(thiol)lyase; PEPC, phosphoenolpyruvate carboxylase; PEP, phosphoenolpyruvate; PKP, pyruvate kinase; SAT, serine acetyltransferase; SHMT, serine hydroxymethyltransferase; SuSy, sucrose synthases

Automatic matches of the figure's words to Homo sapiens gene names (unchecked): C2, FRK, PEPC, SHMT1
